linuron degradation (MetaCyc pathway; reactions matched in BKMS-react)

-  (EC 3.5.1.M19);  (EC 3.5.1.M20);  (EC 3.5.1.M21): linuron + H2O = N,O-dimethylhydroxylamine + CO2 + 3,4-dichloroaniline
   note: natural substrates
   ids: MetaCyc RXN-15526
-  (EC 1.14.12.M4): 3,4-dichloroaniline + dioxygen + NADH + H+ = 4,5-dichlorobenzene-1,2-diol + ammonium + NAD+
   note: natural substrates
   ids: MetaCyc RXN-15527
Gene names in square brackets are Swiss-Prot proteins with that EC number.